Pathway figure: Representative prenylated natural products with unusual prenyl group arrangements
Paper: Tandem Prenyltransferases Catalyze Isoprenoid Elongation and Complexity Generation in Biosynthesis of Quinolone Alkaloids. Yi Zou, et al. J Am Chem Soc. ;137(15):4980-4983. PMC4610815, Figure 1

Caption: Representative prenylated natural products with unusual prenyl group arrangements. a. Proposed biosynthetic pathway of penigequinolones family compounds. The proposed geranyl isoprenoid unit is shown in red. b. natural products contains unusually arranged isoprenoid groups.
